udenafil
organism not stated, Comparative Toxicogenomics Database, MeSH C419664

Udenafil results in decreased activity of protein:
- PDE5A (PMID 15667904)
